L-valine biosynthesis in Aeromonas salmonicida (strain A449)

Class: Amino-acid biosynthesis

Sub-pathway: L-valine from pyruvate
Step 2 of 4: Ketol-acid reductoisomerase (NADP(+)), gene ilvC (ASA_4236), UniProt A4STE2, EC 1.1.1.86
  (2R)-2,3-dihydroxy-3-methylbutanoate + NADP(+) = (2S)-2-acetolactate + NADPH + H(+) [RHEA:22068]
  (2R,3R)-2,3-dihydroxy-3-methylpentanoate + NADP(+) = (S)-2-ethyl-2-hydroxy-3-oxobutanoate + NADPH + H(+) [RHEA:13493]
  Cofactors: Mg(2+)
  Evidence for the pathway: by sequence model
Step 3 of 4: Dihydroxy-acid dehydratase, gene ilvD (ASA_0122), UniProt A4SHE9, EC 4.2.1.9
  (2R)-2,3-dihydroxy-3-methylbutanoate => 3-methyl-2-oxobutanoate + H2O [RHEA:24809]
  (2R,3R)-2,3-dihydroxy-3-methylpentanoate => (S)-3-methyl-2-oxopentanoate + H2O [RHEA:27694]
  Cofactors: [2Fe-2S] cluster, Mg(2+)
  Function: Functions in the biosynthesis of branched-chain amino acids. Catalyzes the dehydration of (2R,3R)-2,3-dihydroxy-3-methylpentanoate (2,3-dihydroxy-3-methylvalerate) into 2-oxo-3-methylpentanoate (2-oxo-3-methylvalerate) and of (2R)-2,3-dihydroxy-3-methylbutanoate (2,3-dihydroxyisovalerate) into 2-oxo-3-methylbutanoate (2-oxoisovalerate), the penultimate precursor to L-isoleucine and L-valine, respectively.
  Evidence for the pathway: by sequence model
